Curated chemical-gene interactions, Comparative Toxicogenomics Database
Organism: Homo sapiens

The compound analog results in decreased localization of protein:
- CD69, ICAM1, IL2RA (PMID 12115659)

Interactions in context:
- the compound analog inhibits the reaction [[Tetradecanoylphorbol Acetate co-treated with Plant Preparations] results in increased activity of IKBKG protein] (PMID 12115659)
- the compound analog inhibits the reaction [[Tetradecanoylphorbol Acetate co-treated with Plant Preparations] results in increased degradation of NFKBIA protein] (PMID 12115659)

Compound: capsiate (MeSH C470213)
